Text mining of the figure suggests these Homo sapiens genes: CDH1, CTNNB1, GSK3B, APC, TCF7L2
Text mining of the figure suggests these Mus musculus genes: Cdh1, Ctnnb1, Apc, Tcf7l2, Ccnd1

Caption: Cadherin and integrin signaling pathways. A: Rodent β-cells. Activation of β-integrin receptors on β-cells leads to FAK-mediated phosphorylation of Akt/PKB that in turn blocks GSK3β to release the inhibition on β-catenin. The free β-catenin forms a complex with Lef/transcription factor 7–like 2 (Tcf7L2) to promote modulation of cell cycle genes and β-cell proliferation. It is uncertain whether integrins also act via MEK to promote ERK phosphorylation that might in turn activate the β-catenin pathway and/or directly regulate cell cycle genes. E-cadherins are proteins that have been shown to be present in intercellular complexes in islets. Activation of E-cadherins has been linked to the β- and α-catenin complex and promotion of proliferation via the β-catenin modulation of cell cycle genes. B: Human β-cells. Integrins, E-cadherins, and components of the signaling pathways detected in rodents have also been reported to be present in human β-cells. Integrins and E-cadherins have not been shown to be able to modulate proliferation in human β-cells. Gray lines are pathways that are known to exist in rodents but are unknown in human β-cells.
Paper: Human β-Cell Proliferation and Intracellular Signaling: Part 3. Andrew F. Stewart, et al. Diabetes. 2015 Jun;64(6):1872-1885. PMC4439562, F3
Pathway figure: Cadherin and integrin signaling pathways
